Enzyme class EC 1.17.98.-: Oxidoreductases > Acting on CH or CH2 groups > With other, known, acceptors

Members:

- EC 1.17.98.1: Transferred entry: 1.1.1.395 (3alpha-hydroxybile acid CoA 3-dehydrogenase)
- EC 1.17.98.2: bacteriochlorophyllide c C-7(1)-hydroxylase. a bacteriochlorophyllide c + 2 S-adenosyl-L-methionine + H2O = a bacteriochlorophyllide e + 2 5'-deoxyadenosine + 2 L-methionine + 2 H(+)
- EC 1.17.98.3: formate dehydrogenase (coenzyme F420). oxidized coenzyme F420-(gamma-L-Glu)(n) + formate + 2 H(+) = reduced coenzyme F420-(gamma-L-Glu)(n) + CO2
- EC 1.17.98.4: formate dehydrogenase (acceptor). formate + A + H(+) = AH2 + CO2
- EC 1.17.98.5: hydrogen-dependent carbon dioxide reductase. formate + H(+) = H2 + CO2
